# geranylgeranyl-diphosphate:homogentisate geranylgeranyltransferase
KEGG reaction R10708

[Equation]
Geranylgeranyl diphosphate + Homogentisate <=> Diphosphate + 6-Geranylgeranyl-2-methylbenzene-1,4-diol + CO2

[Compounds]
  CO2 (C00011, CO2)
  Diphosphate (C00013, H4P2O7)
  Geranylgeranyl diphosphate (C00353, C20H36O7P2)
  Homogentisate (C00544, C8H8O4)
  6-Geranylgeranyl-2-methylbenzene-1,4-diol (C20737, C27H40O2)

[Substrate-product pairs]
  Homogentisate / 6-Geranylgeranyl-2-methylbenzene-1,4-diol (RC01840)

[Pathways]
  Ubiquinone and other terpenoid-quinone biosynthesis (map00130)
  Metabolic pathways (map01100)
  Biosynthesis of secondary metabolites (map01110)

[Modules]
  Tocopherol/tocotorienol biosynthesis, homogentisate + phytyl/geranylgeranyl-PP => tocopherol/tocotorienol (M00112)

[Enzymes]
  homogentisate geranylgeranyltransferase (EC 2.5.1.116)

[Orthologs]
  homogentisate phytyltransferase / homogentisate geranylgeranyltransferase (HPT, HGGT, K09833): Arabidopsis HPT1

[Cross-references]
  RHEA: 38006
